HPT1 (Homogentisate phytyltransferase 1, chloroplastic, Q8VWJ1), Arabidopsis thaliana

Lipid metabolism enzyme curated in SwissLipids (SLP:000001495). Curated reactions: 1.

1. phytyl diphosphate + H+ + homogentisate => diphosphate + CO2 + 2-methyl-6-phytyl-1,4-benzene-1,4-diol (RHEA:37976)